Organism: Geobacillus kaustophilus (strain HTA426)

Sub-pathway: phosphatidylethanolamine from CDP-diacylglycerol
Step 2 of 2: Phosphatidylserine decarboxylase proenzyme, gene psd (GK2528), UniProt Q5KWX3, EC 4.1.1.65
  a 1,2-diacyl-sn-glycero-3-phospho-L-serine + H(+) = a 1,2-diacyl-sn-glycero-3-phosphoethanolamine + CO2 [RHEA:20828]
  Cofactors: pyruvate
  Location: Cell membrane; Peripheral membrane protein
  Evidence for the pathway: by sequence model

Pathway: phosphatidylethanolamine biosynthesis (phospholipid metabolism) in Geobacillus kaustophilus (strain HTA426).
